Organism: Aeromonas salmonicida (strain A449)

Sub-pathway: 5-aminolevulinate from L-glutamyl-tRNA(Glu)
Step 1 of 2: Glutamyl-tRNA reductase, gene hemA (ASA_1174), UniProt A4SK63, EC 1.2.1.70
  (S)-4-amino-5-oxopentanoate + tRNA(Glu) + NADP(+) = L-glutamyl-tRNA(Glu) + NADPH + H(+) [RHEA:12344]
  Evidence for the pathway: by sequence model
Step 2 of 2: Glutamate-1-semialdehyde 2,1-aminomutase, gene hemL (ASA_0797), UniProt A4SJ79, EC 5.4.3.8
  (S)-4-amino-5-oxopentanoate = 5-aminolevulinate [RHEA:14265]
  Cofactors: pyridoxal 5'-phosphate
  Location: Cytoplasm
  Evidence for the pathway: by sequence model

Sub-pathway: coproporphyrinogen-III from 5-aminolevulinate
Step 4 of 4: Uroporphyrinogen decarboxylase, gene hemE (ASA_0769), UniProt A4SJ51, EC 4.1.1.37
  uroporphyrinogen III + 4 H(+) = coproporphyrinogen III + 4 CO2 [RHEA:19865]
  Location: Cytoplasm
  Function: Catalyzes the decarboxylation of four acetate groups of uroporphyrinogen-III to yield coproporphyrinogen-III.
  Evidence for the pathway: by sequence model

Sub-pathway: protoporphyrinogen-IX from coproporphyrinogen-III (O2 route)
Step 1 of 1: Oxygen-dependent coproporphyrinogen-III oxidase, gene hemF (ASA_4133), UniProt A4ST50, EC 1.3.3.3
  coproporphyrinogen III + O2 + 2 H(+) = protoporphyrinogen IX + 2 CO2 + 2 H2O [RHEA:18257]
  Cofactors: a divalent metal cation
  Location: Cytoplasm
  Function: Involved in the heme biosynthesis. Catalyzes the aerobic oxidative decarboxylation of propionate groups of rings A and B of coproporphyrinogen-III to yield the vinyl groups in protoporphyrinogen-IX.
  Evidence for the pathway: by sequence model

Pathway: protoporphyrin-IX biosynthesis (porphyrin-containing compound metabolism) in Aeromonas salmonicida (strain A449).
